hsa-miR-497-3p
Organism: Homo sapiens
Identifier: MIMAT0004768

Regulation collected from pathway and interaction resources:
ESR1 (Estrogen receptor) induces transcription of hsa-miR-497-3p [TransmiR; PMID 27456360]
HIF1A (Hypoxia-inducible factor 1-alpha) induces transcription of hsa-miR-497-3p [TransmiR; PMID 25080009]
MYC (Myc proto-oncogene protein) represses transcription of hsa-miR-497-3p [TransmiR; PMID 18066065]